Relations of Homo sapiens NKX2-2 in Comparative Toxicogenomics Database, through Pathway Commons
Gene-to-gene relations here were derived automatically, often by joining two papers through a shared chemical. They need not mean that one gene acts on the other.

NKX2-2 has its expression controlled by EGF [PMID 17196394].
NKX2-2 is affected by S-(1,2-dichlorovinyl)-L-cysteine [PMID 35811015]; aflatoxin B1 [PMID 30157460]; all-trans-retinoic acid [PMID 17196394]; arsenite(3-) [PMID 23974009]; benzo[a]pyrene [PMID 27901495, 30157460]; benzo[e]pyrene [PMID 30157460]; carmustine [PMID 15980968]; diazinon [PMID 22964155]; lipopolysaccharide [PMID 35811015]; methapyrilene [PMID 30157460].